Organism: Homo sapiens
Category: Metabolite Pathway / Drug Action

Compounds and other labels in the diagram
Cefuroxime

Pathway: Cefuroxime Drug Metabolism Action Pathway (SMP0143533, PW145201)